# ribose pyranase (D-ribose pyranase, rbsD, UniProt P04982)

Organism: Escherichia coli K-12
EC: 5.4.99.62
Copies in the complex: 10

## Reactions catalysed
β-D-Ribopyranose <=> β-D-ribofuranose

## Function
Involved in intramolecular lyase activity. Catalyzes the interconversion of beta-pyran and beta- furan forms of D-ribose. It also catalyzes the conversion between beta-allofuranose and beta-allopyranose.